ect2 (ZFIN:ZDB-GENE-040831-2)
Organism: Danio rerio
Type: Gene Ontology causal activity model

Annotated activities:
- ect2 acts causally upstream of or within cytokinetic process [mutant phenotype: PMID 29486195]